# D-galactarolactone isomerase
EC 5.4.1.4
Class: Isomerases > Intramolecular transferases > Transferring acyl groups
Systematic name: D-galactaro-1,5-lactone isomerase (D-galactaro-1,4-lactone-forming)
Also called: GLI

## Reaction
- D-galactaro-1,5-lactone = D-galactaro-1,4-lactone

## Reactions in KEGG
- D-Galactaro-1,5-lactone <=> D-Galactaro-1,4-lactone (R10846)

## Substrates
- D-galactaro-1,5-lactone

## Products
- D-galactaro-1,4-lactone

## Pathways
- Ascorbate and aldarate metabolism (map00053)
- Metabolic pathways (map01100)

## Comment
- The enzyme, characterized from the bacterium Agrobacterium fabrum strain C58, belongs to the amidohydrolase superfamily. It participates in the degradation of D-galacturonate.

## Orthologs
- D-galactarolactone isomerase (gli, K18982)

## History
- EC 5.4.1.4 created 2015

## References
- Bouvier JT et al. Galactaro delta-lactone isomerase: lactone isomerization by a member of the amidohydrolase superfamily. Biochemistry 53:614-6 (2014) PMID:24450804
